Equation: alpha-D-mannose 1-phosphate + GTP + H(+) = GDP-alpha-D-mannose + diphosphate
Left side:
- alpha-D-mannose 1-phosphate [α-D-mannose 1-phosphate(2−)]: CHEBI:58409; formula C6H11O9P, charge -2; SMILES O=P([O-])([O-])O[C@H]1O[C@H](CO)[C@@H](O)[C@H](O)[C@@H]1O
- GTP [GTP(4−)]: CHEBI:37565; formula C10H12N5O14P3, charge -4; SMILES Nc1nc2c(ncn2[C@@H]2O[C@H](COP(=O)([O-])OP(=O)([O-])OP(=O)([O-])[O-])[C@@H](O)[C@H]2O)c(=O)[nH]1
- H(+) [hydron]: CHEBI:15378; formula H, charge 1; SMILES [H+]
Right side:
- GDP-alpha-D-mannose [GDP-α-D-mannose(2−)]: CHEBI:57527; formula C16H23N5O16P2, charge -2; SMILES Nc1nc2c(ncn2[C@@H]2O[C@H](COP(=O)([O-])OP(=O)([O-])O[C@H]3O[C@H](CO)[C@@H](O)[C@H](O)[C@@H]3O)[C@@H](O)[C@H]2O)c(=O)[nH]1
- diphosphate [diphosphate(3−)]: CHEBI:33019; formula HO7P2, charge -3; SMILES O=P([O-])([O-])OP(=O)([O-])O
Reaction SMILES (left to right): O=P([O-])([O-])O[C@H]1O[C@H](CO)[C@@H](O)[C@H](O)[C@@H]1O.NC1=NC2=C(N=CN2[C@@H]2O[C@H](COP(=O)([O-])OP(=O)([O-])OP(=O)([O-])[O-])[C@@H](O)[C@H]2O)C(=O)N1.[H+]>>NC1=NC2=C(N=CN2[C@@H]2O[C@H](COP(=O)([O-])OP(=O)([O-])O[C@H]3O[C@H](CO)[C@@H](O)[C@H](O)[C@@H]3O)[C@@H](O)[C@H]2O)C(=O)N1.O=P([O-])([O-])OP(=O)([O-])O
Status: approved, chemically balanced.

Enzymes curated in Swiss-Prot (60 proteins, 48 organisms):
- Arabidopsis thaliana (Mouse-ear cress): CYT1 (O22287; experimental; PMID:10097187, PMID:35677252); At4g30570 (Q8H1Q7); At3g55590 (Q9M2S0)
- Candida albicans (strain SC5314 / ATCC MYA-2876) (Yeast): MPG1 (O93827; experimental; PMID:10913825)
- Candida glabrata (strain ATCC 2001 / BCRC 20586 / JCM 3761 / NBRC 0622 / NRRL Y-65 / CBS 138) (Yeast) (Nakaseomyces glabratus): MPG1 (Q6FRY2); MPG1 (Q9Y725; experimental; PMID:10913825)
- Danio rerio (Zebrafish) (Brachydanio rerio): gmppb (Q6DBU5; physiological direction left-to-right and right-to-left; experimental; PMID:33986552)
- Escherichia coli O157:H7: manC2 (O85342); manC1 (Q8X7P1; experimental)
- Homo sapiens (Human): GMPPB (Q9Y5P6; physiological direction left-to-right and right-to-left; experimental; PMID:33986552)
- Kluyveromyces lactis (strain ATCC 8585 / CBS 2359 / DSM 70799 / NBRC 1267 / NRRL Y-1140 / WM37) (Yeast) (Candida sphaerica): MPG1 (Q70SJ2; experimental; PMID:15851102)
- Mycobacterium tuberculosis (strain ATCC 25618 / H37Rv): manB (L7N6A5; physiological direction left-to-right; experimental; PMID:11302803, PMID:34644596)
- Pseudomonas aeruginosa (strain ATCC 15692 / DSM 22644 / CIP 104116 / JCM 14847 / LMG 12228 / 1C / PRS 101 / PAO1): algA (P07874; experimental; PMID:1846611)
- Saccharomyces cerevisiae (strain ATCC 204508 / S288c) (Baker's yeast): PSA1 (P41940; experimental; PMID:9195935)
- Salmonella typhimurium (strain LT2 / SGSC1412 / ATCC 700720): manC (P26340); rfbM (P26404; experimental; PMID:8922954)
- Sus scrofa (Pig): GMPPB (P0C5I2; physiological direction left-to-right and right-to-left; experimental; PMID:11082198)
- Trichoderma reesei (Filamentous fungus) (Hypocrea jecorina): mpg1 (O74624; experimental; PMID:9644208)
- Aspergillus fumigatus (strain ATCC MYA-4609 / CBS 101355 / FGSC A1100 / Af293) (Neosartorya fumigata): mpg1 (Q4U3E8)
- Aspergillus nidulans (strain FGSC A4 / ATCC 38163 / CBS 112.46 / NRRL 194 / M139) (Emericella nidulans): mpg1 (Q5B1J4)
- Aspergillus oryzae (strain ATCC 42149 / RIB 40) (Yellow koji mold): mpg1 (Q2UJU5)
- Bos taurus (Bovine): GMPPB (Q2YDJ9; physiological direction left-to-right and right-to-left; by similarity)
- Caenorhabditis briggsae: CBG06266 (Q61S97; physiological direction left-to-right and right-to-left; by similarity)
- Caenorhabditis elegans: tag-335 (A3QMC8; physiological direction left-to-right and right-to-left; by similarity)
- Cryptococcus deneoformans (strain B-3501A) (Cryptococcus neoformans var. neoformans serotype D): MPG1 (P0CO21)
- Cryptococcus deneoformans (strain JEC21 / ATCC MYA-565) (Cryptococcus neoformans var. neoformans serotype D): MPG1 (P0CO20)
- Debaryomyces hansenii (strain ATCC 36239 / CBS 767 / BCRC 21394 / JCM 1990 / NBRC 0083 / IGC 2968) (Yeast) (Torulaspora hansenii): MPG1 (Q6BN12)
- Dictyostelium discoideum (Social amoeba): gmppB (Q54K39; physiological direction left-to-right and right-to-left; by similarity)
- Drosophila melanogaster (Fruit fly): Gmppb (Q7JZB4; physiological direction left-to-right and right-to-left; by similarity)
- Drosophila pseudoobscura pseudoobscura (Fruit fly): GA10892 (Q295Y7; physiological direction left-to-right and right-to-left; by similarity)
- Eremothecium gossypii (strain ATCC 10895 / CBS 109.51 / FGSC 9923 / NRRL Y-1056) (Yeast) (Ashbya gossypii): MPG1 (Q752H4)
- Escherichia coli: manC (P37741); manC (P37753)
- Escherichia coli (strain K12): manC (P24174)
- Gibberella zeae (strain ATCC MYA-4620 / CBS 123657 / FGSC 9075 / NRRL 31084 / PH-1) (Wheat head blight fungus) (Fusarium graminearum): MPG1 (Q4I1Y5)
- Klebsiella pneumoniae: manC (Q48462)
- Mus musculus (Mouse): Gmppb (Q8BTZ7; physiological direction left-to-right and right-to-left; by similarity)
- Neurospora crassa (strain ATCC 24698 / 74-OR23-1A / CBS 708.71 / DSM 1257 / FGSC 987): mpg-1 (Q7RVR8)
- Oryza sativa subsp. japonica (Rice): Os08g0237200 (Q6Z9A3); Os03g0268400 (Q84JH5); Os01g0847200 (Q941T9)
- Pichia angusta (Yeast) (Hansenula polymorpha): MPG1 (Q9P8N0)
- Pseudomonas fluorescens: algA (P59785)
- Pseudomonas putida (strain ATCC 47054 / DSM 6125 / CFBP 8728 / NCIMB 11950 / KT2440): algA (Q88ND5)
- Pseudomonas syringae pv. tomato (strain ATCC BAA-871 / DC3000): algA (Q887Q9)
- Salmonella montevideo: manC (Q01410)
- Salmonella muenchen: rfbM (Q00473)
- Schizosaccharomyces pombe (strain 972 / ATCC 24843) (Fission yeast): SPBC13G1.02 (O60064); mpg1 (O74484)
- Sinorhizobium fredii (strain NBRC 101917 / NGR234): noeJ (P55357)
- Sulfolobus acidocaldarius (strain ATCC 33909 / DSM 639 / JCM 8929 / NBRC 15157 / NCIMB 11770): mpg1 (P37820)
- Vibrio cholerae serotype O1 (strain ATCC 39315 / El Tor Inaba N16961): rfbA (Q07024)
- Xanthomonas campestris pv. campestris (strain ATCC 33913 / DSM 3586 / NCPPB 528 / LMG 568 / P 25): xanB (P0C7J3)
- Xanthomonas campestris pv. campestris (strain B100): xanB (B0RVK6)
- Xenopus laevis (African clawed frog): gmppb-b (A2VD83; by similarity); gmppa-b (Q66KG5); gmppb-a (Q68EY9); gmppa-a (Q6DKE9)
- Xenopus tropicalis (Western clawed frog) (Silurana tropicalis): gmppb (Q68EQ1; physiological direction left-to-right and right-to-left; by similarity)
- Yarrowia lipolytica (strain CLIB 122 / E 150) (Yeast) (Candida lipolytica): MPG1 (Q6CCU3)

Literature: PMID:19011088, PMID:14245350

Enzyme classification: EC 2.7.7.13, mannose-1-phosphate guanylyltransferase
Gene Ontology function: GO:0004475 mannose-1-phosphate guanylyltransferase (GTP) activity
Cross-references: EcoCyc 2.7.7.13-RXN; MetaCyc 2.7.7.13-RXN; Reactome R-HSA-446221.3; KEGG R00885
Rhea entry RHEA:15229.
